RHEA:14417: lysine N-acetyltransferase

Enzyme classification: EC 2.3.1.32, lysine N-acetyltransferase
Equation: acetyl phosphate + L-lysine = N(6)-acetyl-L-lysine + phosphate + H(+)
Left side:
- acetyl phosphate [acetyl phosphate(2−)]: CHEBI:22191; formula C2H3O5P, charge -2; SMILES CC(=O)OP(=O)([O-])[O-]
- L-lysine [L-lysinium(1+)]: CHEBI:32551; formula C6H15N2O2, charge 1; SMILES [NH3+]CCCC[C@H]([NH3+])C(=O)[O-]
Right side:
- N(6)-acetyl-L-lysine [N6-acetyl-L-lysine zwitterion]: CHEBI:58260; formula C8H16N2O3, charge 0; SMILES CC(=O)NCCCC[C@H]([NH3+])C(=O)[O-]
- phosphate [hydrogenphosphate]: CHEBI:43474; formula HO4P, charge -2; SMILES O=P([O-])([O-])O
- H(+) [hydron]: CHEBI:15378; formula H, charge 1; SMILES [H+]
Reaction SMILES (left to right): CC(=O)OP(=O)([O-])[O-].[NH3+]CCCC[C@H]([NH3+])C(=O)[O-]>>CC(=O)NCCCC[C@H]([NH3+])C(=O)[O-].O=P([O-])([O-])O.[H+]
Status: approved, chemically balanced.
Gene Ontology function: GO:0004468 L-lysine N6-acetyltransferase activity, acting on acetyl phosphate as donor
Cross-references: MetaCyc LYSINE-N-ACETYLTRANSFERASE-RXN; KEGG R01620

Literature: PMID:14240571
